# OSBPL9-OSBPL11 oxysterol-binding protein-related complex
Type: complex
Organism: Homo sapiens
Identifier: SIGNOR-C735
Members: OSBPL11, OSBPL9

Curated causal relations that act on it:
- OSBPL11 (Oxysterol-binding protein-related protein 11) is a component of OSBPL9-OSBPL11 oxysterol-binding protein-related complex (complex).
  Evidence (PMID 20599956; Homo sapiens): The results identify ORP11 as an OSBP homologue distributing at the Golgi-LE interface and define the ORP9-ORP11 dimer as a functional unit that may act as an intracellular lipid sensor or transporter.
- OSBPL9 (Oxysterol-binding protein-related protein 9) is a component of OSBPL9-OSBPL11 oxysterol-binding protein-related complex (complex).
  Evidence (PMID 20599956; Homo sapiens): The results identify ORP11 as an OSBP homologue distributing at the Golgi-LE interface and define the ORP9-ORP11 dimer as a functional unit that may act as an intracellular lipid sensor or transporter.